# sperm-associated antigen 6
KEGG ortholog K25532
Symbol: SPAG6

Functional classification
- KEGG Orthology (KO) > Brite Hierarchies > Protein families: signaling and cellular processes > Cilium and associated proteins
- Cilium and associated proteins > Motile cilia and associated proteins > Sperm associated proteins

Genes in model organisms
- Homo sapiens (human): SPAG6
- Mus musculus (house mouse): Spag6l
- Rattus norvegicus (rat): Spag6l
- Danio rerio (zebrafish): spag6

References
- Neilson LI et al. cDNA cloning and characterization of a human sperm antigen (SPAG6) with homology to the product of the Chlamydomonas PF16 locus. Genomics 60:272-80 (1999) PMID:10493827
